a trans-delta2-cis,cis-delta11,23-C42:3-[acp] (cpd28617) in ModelSEED biochemistry

formula C56H102N3O9PR2S, charge 0; SMILES *[NH2+][C@@H](COP(=O)([O-])OCC(C)(C)[C@@H](O)C(=O)NCCC(=O)NCCSC(=O)/C=C/CCCCCCC/C=C\CCCCCCCCCC/C=C\CCCCCCCCCCCCCCCCCC)C(*)=O

Synonyms: trans-D2-cis-cis-D11-23-C42-3-ACPs

MetaCyc trans-D2-cis-cis-D11-23-C42-3-ACPs

Formed in:
- a cis,cis-delta11,23-3-hydroxyC42:2-[acp] <=> H2O + a trans-delta2-cis,cis-delta11,23-C42:3-[acp] (rxn26553)
Consumed in:
- NADH + H+ + a trans-delta2-cis,cis-delta11,23-C42:3-[acp] <=> NAD + a cis,cis-delta11,23-C42:2-[acp] (rxn26585, EC 1.3.1.10)